Pathway: thiamine diphosphate biosynthesis
Organism: Sulfurihydrogenibium sp. (strain YO3AOP1)

Class: Cofactor biosynthesis

Member: Thiazole synthase, gene thiG (SYO3AOP1_0852), UniProt B2V959, EC 2.8.1.10
  [ThiS sulfur-carrier protein]-C-terminal-Gly-aminoethanethioate + 2-iminoacetate + 1-deoxy-D-xylulose 5-phosphate = [ThiS sulfur-carrier protein]-C-terminal Gly-Gly + 2-[(2R,5Z)-2-carboxy-4-methylthiazol-5(2H)-ylidene]ethyl phosphate + 2 H2O + H(+) [RHEA:26297]
  Location: Cytoplasm
  Evidence for the pathway: by sequence model
